The Hfq RNA Chaparone Protein (Hfq) Family (TC 9.B.468)
=======================================================

Transporter Classification Database family. Class 9: Incompletely Characterized Transport Systems; subclass 9.B: Putative transport proteins.

The Hfq RNA Chaparone Protein (Hfq) Family In addition to being a chaparone protein for sRNA, tRNA and mRNA, it seems to play roles in persister cell formation; upon overexpression decreases persister cell formation while deletion increases persister formation (Kim and Wood 2010) and in drug resistance in bacteria (Bloch et al. 2025).